Thermodynamics of the reactions of camphor 5-monooxygenase (EC 1.14.15.1), NIST TECRDB

(+)-camphor(aq) + NADH(aq) + O2(aq) = (+)-5-exo-hydroxycamphor(aq) + NAD(aq) + H2O(l)
  Peterson J.A.; McKenna E.J.; Estabrook R.W.; Coon M.J.; Arch. Biochem. Biophys.; 131 245 (1969). Method: calorimetry. Buffer: Tris + HCl.
  - ΔH -405.8 kJ/mol, T 298.15 K, pH 7.4